Compound: 3-Carbamoyl-2-phenylpropionaldehyde
KEGG compound C16587

## Properties
Formula: C10H11NO3
Exact mass: 193.0739
Mol weight: 193.20

## Reactions
2-Phenyl-1,3-propanediol monocarbamate + NAD+ <=> 3-Carbamoyl-2-phenylpropionaldehyde + NADH + H+ (R08306, EC 1.1.1.1)
3-Carbamoyl-2-phenylpropionaldehyde + NAD+ + H2O <=> 3-Carbamoyl-2-phenylpropionic acid + NADH + H+ (R08307, EC 1.2.1.5)
3-Carbamoyl-2-phenylpropionaldehyde <=> Atropaldehyde + CO2 + Ammonia (R08308)
3-Carbamoyl-2-phenylpropionaldehyde <=> 4-Hydroxy-5-phenyltetrahydro-1,3-oxazin-2-one (R08309)

## Pathways
Drug metabolism - cytochrome P450 (map00982)

## Cross-references
PubChem: 51090914
ChEBI: 80586
J-GLOBAL: J2.804.004K
